MNXR166856: reaction in the MetaNetX namespace

Reaction: AH2 + 1-pyrroline + propane-1,3-diamine = spermidine + A
Not balanced or not checked.
Compounds:
- AH2 (MNXM1105763; chebi:17499), H4*, charge 0, SMILES [H][*]([H])([H])[H]
- 1-pyrroline (MNXM1880; chebi:36781), C4H8N, charge 1, SMILES C1=[NH+]CCC1
- propane-1,3-diamine (MNXM350; chebi:57484), C3H12N2, charge 2, SMILES [NH3+]CCC[NH3+]
- spermidine (MNXM124; chebi:57834), C7H22N3, charge 3, SMILES [NH3+]CCCC[NH2+]CCC[NH3+]
- A (MNXM35; chebi:13193), H4*, charge 0, SMILES [H][*]([H])([H])[H]

The same reaction in each source database:
- Rhea 33287: spermidine + A = 1-pyrroline + propane-1,3-diamine + AH2
